A compound

Properties:
  Sequence: Ile Leu Pro Trp Lys Trp Pro Trp Trp Pro Trp Arg Arg-NH2
  Type: Peptide
  Organism: Bos taurus [BTA:282166]

Pathways:
  Cationic antimicrobial peptide (CAMP) resistance (map01503)

Classification:
  Bioactive peptides > Others > Microbicidal and cytotoxic peptide

This compound is Indolicidin.
KEGG compound C15922

Cross-references:
  CAS: 140896-21-5
  PubChem: 47205240
  ChEBI: 80180
  NIKKAJI: J652.745K
